MNXR133922: reaction in the MetaNetX namespace

Reaction: E-5-(2-Bromovinyl)-2'-deoxyuridine monophosphate + H2O = E-5-(2-Bromovinyl)-2'-deoxyuridine + phosphate
Not balanced or not checked.
EC numbers: 3.1.3

The same reaction in each source database:
- SABIO-RK 9698: H2O + E-5-(2-Bromovinyl)-2'-deoxyuridine monophosphate = Phosphate + E-5-(2-Bromovinyl)-2'-deoxyuridine
